The metabolic scrambling of U-13C-glucose entering the Krebs cycle via pyruvate dehydrogenase (A) and pyruvate carboxylase (B) showing the pathway by which various isotopomers form
Fluxomics of the Eastern Oyster for Environmental Stress Studies. Andrey P. Tikunov, et al. Metabolites. 2014 Mar;4(1):53-70. PMC4018674, F5

The metabolic scrambling of U-13C-glucose entering the Krebs cycle via pyruvate dehydrogenase (A) and pyruvate carboxylase (B) showing the pathway by which various isotopomers form. The 13C scrambling of labeled U-13C-pyruvate entering the Krebs cycle shows that the 1,2,3-13C-glutamate and 1,2,3-13C-aspartate isotopomers only form by entry into the Krebs cycle via pyruvate carboxylase, while 4,5-13C-glutamate and 3,4-13C-aspartate forms via pyruvate dehydrogenase.
